Caption: miRNAs and NF-κB signaling pathway
Paper: Roles of microRNA and signaling pathway in osteoarthritis pathogenesis . Bin Xu, et al. J Zhejiang Univ Sci B. 2016 Mar;17(3):200-208. PMC4794511, F1
Pathway figure: miRNAs and NFKB signaling pathway
